# Lymphomas
Organism: Homo sapiens
Source: UniProt tissue, tissue

Members (8):
1. BAGE, ENOX1, ENOX2, MAGEA1, MAGEA3, MENT, PTK6, TPT1